SAM_alpha regulon
Bradyrhizobium sp. BTAi1, RegPrecise 3

Biological process: Methionine biosynthesis
Effector: S-adenosylmethionine
Regulator family: RF00521
Regulog: SAM_alpha - Rhizobiales
Regulator type: RNA regulatory element
Size: 3 genes in 2 operons
Method: comparative genomics reconstruction; positions are relative to the first gene's start codon

Regulated operons:
- metX-metW. Element: GCTCGTTCCGTGGTC... at -161 (score 80.8). Genes: metX (BBta_1186): Homoserine O-acetyltransferase (EC 2.3.1.31); metW (BBta_1187): Methionine biosynthesis protein MetW.
- metY. Element: GCACTTATCCCGTGG... at -157 (score 86.2). Genes: metY (BBta_0768): O-succinylhomoserine sulfhydrylase (EC 2.5.1.48) / O-acetylhomoserine sulfhydrylase (EC 2.5.1.49).
